MNXR179346: GLYOXII-RXN

Reaction: (R)-S-lactoylglutathione = (R)-lactate + glutathione
Not balanced or not checked.
Compounds:
- (R)-S-lactoylglutathione (MNXM1093274; chebi:57474), C13H20N3O8S, charge -1, SMILES C[C@@H](O)C(=O)SC[C@H](NC(=O)CC[C@H]([NH3+])C(=O)[O-])C(=O)NCC(=O)[O-]
- (R)-lactate (MNXM1371362; chebi:16004), C3H5O3, charge -1, SMILES C[C@@H](O)C(=O)[O-]
- glutathione (MNXM490899; chebi:57925), C10H16N3O6S, charge -1, SMILES [NH3+][C@@H](CCC(=O)N[C@@H](CS)C(=O)NCC(=O)[O-])C(=O)[O-]

The same reaction in each source database:
- ModelSEED rxn30687 (GLYOXII-RXN; reac_390): (R)-S-Lactoylglutathione = GSH + D-Lactate
